domoic acid
Mus musculus, Comparative Toxicogenomics Database, MeSH C012301

Domoic acid results in increased expression of protein:
- Gclc, Gclm (PMID 23315585)
- Pvalb (PMID 26797589)

Domoic acid results in increased expression of mRNA:
- Gclc, Gclm (PMID 23315585)

Domoic acid results in increased localization of protein:
- Bax (PMID 19200344)

Domoic acid results in increased activity of protein:
- Casp3 (PMID 19200344)

Interactions in context:
- Carbachol inhibits the reaction [domoic acid results in increased localization of BAX protein] (PMID 19200344)
- Carbachol inhibits the reaction [domoic acid results in increased activity of CASP3 protein] (PMID 19200344)
- GCLM affects the susceptibility to domoic acid (PMID 17804861)
- GCLM protein results in decreased susceptibility to domoic acid (PMID 23315585)
- [GCLM protein results in decreased susceptibility to domoic acid] which results in decreased susceptibility to 2,3-dimethoxy-1,4-naphthoquinone (PMID 23315585)
- [GCLM protein results in decreased susceptibility to domoic acid] which results in decreased susceptibility to Hydrogen Peroxide (PMID 23315585)
- GCLM results in decreased susceptibility to domoic acid (PMID 19200344)

Effects on cell and tissue processes:
- 2,3-dioxo-6-nitro-7-sulfamoylbenzo(f)quinoxaline inhibits the reaction [domoic acid results in increased apoptotic process], in Cells, Cultured, Cerebellum, Neurons (PMID 17804861)
- Carbachol inhibits the reaction [domoic acid results in increased apoptotic process], in Cerebellum, Neurons (PMID 19200344)
- domoic acid results in increased apoptotic process, in Cells, Cultured, Cerebellum, Neurons (PMID 17804861)
- domoic acid results in increased apoptotic process, in Cerebellum, Neurons (PMID 19200344)
- GCLM affects the reaction [domoic acid results in increased apoptotic process], in Cells, Cultured, Cerebellum, Neurons (PMID 17804861)
- Melatonin inhibits the reaction [domoic acid results in increased apoptotic process], in Cells, Cultured, Cerebellum, Neurons (PMID 17804861)
- S-ethyl glutathione inhibits the reaction [domoic acid results in increased apoptotic process], in Cells, Cultured, Cerebellum, Neurons (PMID 17804861)
- domoic acid results in increased negative regulation of neuron projection development, in Mesencephalon, Dopaminergic Neurons, Cells, Cultured (PMID 30017864)
- domoic acid results in decreased positive regulation of mitochondrial membrane potential, in Mesencephalon, Dopaminergic Neurons, Cells, Cultured (PMID 30017864)
- 2,3-dioxo-6-nitro-7-sulfamoylbenzo(f)quinoxaline inhibits the reaction [domoic acid results in increased positive regulation of neuron death], in Mesencephalon, Dopaminergic Neurons, Cells, Cultured (PMID 30017864)
- Dizocilpine Maleate inhibits the reaction [domoic acid results in increased positive regulation of neuron death], in Mesencephalon, Dopaminergic Neurons, Cells, Cultured (PMID 30017864)
- domoic acid results in increased positive regulation of neuron death, in Mesencephalon, Dopaminergic Neurons, Cells, Cultured (PMID 30017864)
- domoic acid results in decreased prepulse inhibition (PMID 26797589)
- domoic acid affects regulation of mitochondrial membrane potential, in Cells, Cultured, Cerebellum, Neurons (PMID 17804861)
- domoic acid results in increased response to oxidative stress, in Cells, Cultured, Cerebellum, Neurons (PMID 17804861)
- domoic acid results in increased response to oxidative stress, in Cerebellum, Neurons (PMID 19200344)
- domoic acid results in decreased social behavior (PMID 26797589)
